Dexamethasone (part 1 of 6)
Ovis aries, Comparative Toxicogenomics Database, MeSH D003907

Interactions in context:
- [[Biotin co-treated with Pantothenic Acid co-treated with INS protein co-treated with Dexamethasone co-treated with 1-Methyl-3-isobutylxanthine co-treated with Rosiglitazone] results in increased susceptibility to bisphenol A] which results in decreased expression of AAK1 mRNA (PMID 35504463)
- [[Biotin co-treated with Pantothenic Acid co-treated with INS protein co-treated with Dexamethasone co-treated with 1-Methyl-3-isobutylxanthine co-treated with Rosiglitazone] results in increased susceptibility to bisphenol A] which results in decreased expression of ABCA3 mRNA (PMID 35504463)
- [[Biotin co-treated with Pantothenic Acid co-treated with INS protein co-treated with Dexamethasone co-treated with 1-Methyl-3-isobutylxanthine co-treated with Rosiglitazone] results in increased susceptibility to bisphenol A] which results in increased expression of ABCA9 mRNA (PMID 35504463)
- [[Biotin co-treated with Pantothenic Acid co-treated with INS protein co-treated with Dexamethasone co-treated with 1-Methyl-3-isobutylxanthine co-treated with Rosiglitazone] results in increased susceptibility to bisphenol A] which results in decreased expression of ABCC3 mRNA (PMID 35504463)
- [[Biotin co-treated with Pantothenic Acid co-treated with INS protein co-treated with Dexamethasone co-treated with 1-Methyl-3-isobutylxanthine co-treated with Rosiglitazone] results in increased susceptibility to bisphenol A] which results in decreased expression of ABHD2 mRNA (PMID 35504463)
- [[Biotin co-treated with Pantothenic Acid co-treated with INS protein co-treated with Dexamethasone co-treated with 1-Methyl-3-isobutylxanthine co-treated with Rosiglitazone] results in increased susceptibility to bisphenol A] which results in decreased expression of ABL2 mRNA (PMID 35504463)
- [[Biotin co-treated with Pantothenic Acid co-treated with INS protein co-treated with Dexamethasone co-treated with 1-Methyl-3-isobutylxanthine co-treated with Rosiglitazone] results in increased susceptibility to bisphenol A] which results in decreased expression of ABLIM1 mRNA (PMID 35504463)
- [[Biotin co-treated with Pantothenic Acid co-treated with INS protein co-treated with Dexamethasone co-treated with 1-Methyl-3-isobutylxanthine co-treated with Rosiglitazone] results in increased susceptibility to bisphenol A] which results in decreased expression of ABLIM3 mRNA (PMID 35504463)
- [[Biotin co-treated with Pantothenic Acid co-treated with INS protein co-treated with Dexamethasone co-treated with 1-Methyl-3-isobutylxanthine co-treated with Rosiglitazone] results in increased susceptibility to bisphenol A] which results in decreased expression of ACP2 mRNA (PMID 35504463)
- [[Biotin co-treated with Pantothenic Acid co-treated with INS protein co-treated with Dexamethasone co-treated with 1-Methyl-3-isobutylxanthine co-treated with Rosiglitazone] results in increased susceptibility to bisphenol A] which results in decreased expression of ACSM3 mRNA (PMID 35504463)
- [[Biotin co-treated with Pantothenic Acid co-treated with INS protein co-treated with Dexamethasone co-treated with 1-Methyl-3-isobutylxanthine co-treated with Rosiglitazone] results in increased susceptibility to bisphenol A] which results in decreased expression of ACVR2B mRNA (PMID 35504463)
- [[Biotin co-treated with Pantothenic Acid co-treated with INS protein co-treated with Dexamethasone co-treated with 1-Methyl-3-isobutylxanthine co-treated with Rosiglitazone] results in increased susceptibility to bisphenol A] which results in decreased expression of ADAM18 mRNA (PMID 35504463)
- [[Biotin co-treated with Pantothenic Acid co-treated with INS protein co-treated with Dexamethasone co-treated with 1-Methyl-3-isobutylxanthine co-treated with Rosiglitazone] results in increased susceptibility to bisphenol A] which results in decreased expression of ADAMTS12 mRNA (PMID 35504463)
- [[Biotin co-treated with Pantothenic Acid co-treated with INS protein co-treated with Dexamethasone co-treated with 1-Methyl-3-isobutylxanthine co-treated with Rosiglitazone] results in increased susceptibility to bisphenol A] which results in decreased expression of ADAMTS9 mRNA (PMID 35504463)
- [[Biotin co-treated with Pantothenic Acid co-treated with INS protein co-treated with Dexamethasone co-treated with 1-Methyl-3-isobutylxanthine co-treated with Rosiglitazone] results in increased susceptibility to bisphenol A] which results in decreased expression of ADGRL1 mRNA (PMID 35504463)
- [[Biotin co-treated with Pantothenic Acid co-treated with INS protein co-treated with Dexamethasone co-treated with 1-Methyl-3-isobutylxanthine co-treated with Rosiglitazone] results in increased susceptibility to bisphenol A] which results in decreased expression of ADGRL2 mRNA (PMID 35504463)
- [[Biotin co-treated with Pantothenic Acid co-treated with INS protein co-treated with Dexamethasone co-treated with 1-Methyl-3-isobutylxanthine co-treated with Rosiglitazone] results in increased susceptibility to bisphenol A] which results in decreased expression of ADGRV1 mRNA (PMID 35504463)
- [[Biotin co-treated with Pantothenic Acid co-treated with INS protein co-treated with Dexamethasone co-treated with 1-Methyl-3-isobutylxanthine co-treated with Rosiglitazone] results in increased susceptibility to bisphenol A] which results in increased expression of ADIG mRNA (PMID 35504463)
- [[Biotin co-treated with Pantothenic Acid co-treated with INS protein co-treated with Dexamethasone co-treated with 1-Methyl-3-isobutylxanthine co-treated with Rosiglitazone] results in increased susceptibility to bisphenol A] which results in decreased expression of ADIRF mRNA (PMID 35504463)
- [[Biotin co-treated with Pantothenic Acid co-treated with INS protein co-treated with Dexamethasone co-treated with 1-Methyl-3-isobutylxanthine co-treated with Rosiglitazone] results in increased susceptibility to bisphenol A] which results in decreased expression of ADPRH mRNA (PMID 35504463)
- [[Biotin co-treated with Pantothenic Acid co-treated with INS protein co-treated with Dexamethasone co-treated with 1-Methyl-3-isobutylxanthine co-treated with Rosiglitazone] results in increased susceptibility to bisphenol A] which results in decreased expression of ADRA1A mRNA (PMID 35504463)
- [[Biotin co-treated with Pantothenic Acid co-treated with INS protein co-treated with Dexamethasone co-treated with 1-Methyl-3-isobutylxanthine co-treated with Rosiglitazone] results in increased susceptibility to bisphenol A] which results in decreased expression of AFDN mRNA (PMID 35504463)
- [[Biotin co-treated with Pantothenic Acid co-treated with INS protein co-treated with Dexamethasone co-treated with 1-Methyl-3-isobutylxanthine co-treated with Rosiglitazone] results in increased susceptibility to bisphenol A] which results in decreased expression of AFF2 mRNA (PMID 35504463)
- [[Biotin co-treated with Pantothenic Acid co-treated with INS protein co-treated with Dexamethasone co-treated with 1-Methyl-3-isobutylxanthine co-treated with Rosiglitazone] results in increased susceptibility to bisphenol A] which results in decreased expression of AFP mRNA (PMID 35504463)
- [[Biotin co-treated with Pantothenic Acid co-treated with INS protein co-treated with Dexamethasone co-treated with 1-Methyl-3-isobutylxanthine co-treated with Rosiglitazone] results in increased susceptibility to bisphenol A] which results in decreased expression of AGO3 mRNA (PMID 35504463)
- [[Biotin co-treated with Pantothenic Acid co-treated with INS protein co-treated with Dexamethasone co-treated with 1-Methyl-3-isobutylxanthine co-treated with Rosiglitazone] results in increased susceptibility to bisphenol A] which results in decreased expression of AGO4 mRNA (PMID 35504463)
- [[Biotin co-treated with Pantothenic Acid co-treated with INS protein co-treated with Dexamethasone co-treated with 1-Methyl-3-isobutylxanthine co-treated with Rosiglitazone] results in increased susceptibility to bisphenol A] which results in increased expression of AGPAT2 mRNA (PMID 35504463)
- [[Biotin co-treated with Pantothenic Acid co-treated with INS protein co-treated with Dexamethasone co-treated with 1-Methyl-3-isobutylxanthine co-treated with Rosiglitazone] results in increased susceptibility to bisphenol A] which results in increased expression of AGTR2 mRNA (PMID 35504463)
- [[Biotin co-treated with Pantothenic Acid co-treated with INS protein co-treated with Dexamethasone co-treated with 1-Methyl-3-isobutylxanthine co-treated with Rosiglitazone] results in increased susceptibility to bisphenol A] which results in decreased expression of AKAP12 mRNA (PMID 35504463)
- [[Biotin co-treated with Pantothenic Acid co-treated with INS protein co-treated with Dexamethasone co-treated with 1-Methyl-3-isobutylxanthine co-treated with Rosiglitazone] results in increased susceptibility to bisphenol A] which results in decreased expression of AKT3 mRNA (PMID 35504463)
- [[Biotin co-treated with Pantothenic Acid co-treated with INS protein co-treated with Dexamethasone co-treated with 1-Methyl-3-isobutylxanthine co-treated with Rosiglitazone] results in increased susceptibility to bisphenol A] which results in decreased expression of AMIGO2 mRNA (PMID 35504463)
- [[Biotin co-treated with Pantothenic Acid co-treated with INS protein co-treated with Dexamethasone co-treated with 1-Methyl-3-isobutylxanthine co-treated with Rosiglitazone] results in increased susceptibility to bisphenol A] which results in decreased expression of ANK3 mRNA (PMID 35504463)
- [[Biotin co-treated with Pantothenic Acid co-treated with INS protein co-treated with Dexamethasone co-treated with 1-Methyl-3-isobutylxanthine co-treated with Rosiglitazone] results in increased susceptibility to bisphenol A] which results in decreased expression of ANKRD12 mRNA (PMID 35504463)
- [[Biotin co-treated with Pantothenic Acid co-treated with INS protein co-treated with Dexamethasone co-treated with 1-Methyl-3-isobutylxanthine co-treated with Rosiglitazone] results in increased susceptibility to bisphenol A] which results in decreased expression of ANKRD29 mRNA (PMID 35504463)
- [[Biotin co-treated with Pantothenic Acid co-treated with INS protein co-treated with Dexamethasone co-treated with 1-Methyl-3-isobutylxanthine co-treated with Rosiglitazone] results in increased susceptibility to bisphenol A] which results in decreased expression of ANKRD44 mRNA (PMID 35504463)
- [[Biotin co-treated with Pantothenic Acid co-treated with INS protein co-treated with Dexamethasone co-treated with 1-Methyl-3-isobutylxanthine co-treated with Rosiglitazone] results in increased susceptibility to bisphenol A] which results in decreased expression of ANKS4B mRNA (PMID 35504463)
- [[Biotin co-treated with Pantothenic Acid co-treated with INS protein co-treated with Dexamethasone co-treated with 1-Methyl-3-isobutylxanthine co-treated with Rosiglitazone] results in increased susceptibility to bisphenol A] which results in decreased expression of APOA1 mRNA (PMID 35504463)
- [[Biotin co-treated with Pantothenic Acid co-treated with INS protein co-treated with Dexamethasone co-treated with 1-Methyl-3-isobutylxanthine co-treated with Rosiglitazone] results in increased susceptibility to bisphenol A] which results in decreased expression of ARHGAP23 mRNA (PMID 35504463)
- [[Biotin co-treated with Pantothenic Acid co-treated with INS protein co-treated with Dexamethasone co-treated with 1-Methyl-3-isobutylxanthine co-treated with Rosiglitazone] results in increased susceptibility to bisphenol A] which results in decreased expression of ARHGAP42 mRNA (PMID 35504463)
- [[Biotin co-treated with Pantothenic Acid co-treated with INS protein co-treated with Dexamethasone co-treated with 1-Methyl-3-isobutylxanthine co-treated with Rosiglitazone] results in increased susceptibility to bisphenol A] which results in decreased expression of ARL4C mRNA (PMID 35504463)
- [[Biotin co-treated with Pantothenic Acid co-treated with INS protein co-treated with Dexamethasone co-treated with 1-Methyl-3-isobutylxanthine co-treated with Rosiglitazone] results in increased susceptibility to bisphenol A] which results in decreased expression of ARRB1 mRNA (PMID 35504463)
- [[Biotin co-treated with Pantothenic Acid co-treated with INS protein co-treated with Dexamethasone co-treated with 1-Methyl-3-isobutylxanthine co-treated with Rosiglitazone] results in increased susceptibility to bisphenol A] which results in decreased expression of ARRDC2 mRNA (PMID 35504463)
- [[Biotin co-treated with Pantothenic Acid co-treated with INS protein co-treated with Dexamethasone co-treated with 1-Methyl-3-isobutylxanthine co-treated with Rosiglitazone] results in increased susceptibility to bisphenol A] which results in decreased expression of ASXL2 mRNA (PMID 35504463)
- [[Biotin co-treated with Pantothenic Acid co-treated with INS protein co-treated with Dexamethasone co-treated with 1-Methyl-3-isobutylxanthine co-treated with Rosiglitazone] results in increased susceptibility to bisphenol A] which results in decreased expression of ASXL3 mRNA (PMID 35504463)
- [[Biotin co-treated with Pantothenic Acid co-treated with INS protein co-treated with Dexamethasone co-treated with 1-Methyl-3-isobutylxanthine co-treated with Rosiglitazone] results in increased susceptibility to bisphenol A] which results in decreased expression of ATF7IP2 mRNA (PMID 35504463)
- [[Biotin co-treated with Pantothenic Acid co-treated with INS protein co-treated with Dexamethasone co-treated with 1-Methyl-3-isobutylxanthine co-treated with Rosiglitazone] results in increased susceptibility to bisphenol A] which results in decreased expression of ATP10A mRNA (PMID 35504463)
- [[Biotin co-treated with Pantothenic Acid co-treated with INS protein co-treated with Dexamethasone co-treated with 1-Methyl-3-isobutylxanthine co-treated with Rosiglitazone] results in increased susceptibility to bisphenol A] which results in decreased expression of ATP11A mRNA (PMID 35504463)
- [[Biotin co-treated with Pantothenic Acid co-treated with INS protein co-treated with Dexamethasone co-treated with 1-Methyl-3-isobutylxanthine co-treated with Rosiglitazone] results in increased susceptibility to bisphenol A] which results in decreased expression of ATP12A mRNA (PMID 35504463)
- [[Biotin co-treated with Pantothenic Acid co-treated with INS protein co-treated with Dexamethasone co-treated with 1-Methyl-3-isobutylxanthine co-treated with Rosiglitazone] results in increased susceptibility to bisphenol A] which results in decreased expression of ATP8B1 mRNA (PMID 35504463)
- [[Biotin co-treated with Pantothenic Acid co-treated with INS protein co-treated with Dexamethasone co-treated with 1-Methyl-3-isobutylxanthine co-treated with Rosiglitazone] results in increased susceptibility to bisphenol A] which results in decreased expression of ATRNL1 mRNA (PMID 35504463)
- [[Biotin co-treated with Pantothenic Acid co-treated with INS protein co-treated with Dexamethasone co-treated with 1-Methyl-3-isobutylxanthine co-treated with Rosiglitazone] results in increased susceptibility to bisphenol A] which results in decreased expression of ATXN1 mRNA (PMID 35504463)
- [[Biotin co-treated with Pantothenic Acid co-treated with INS protein co-treated with Dexamethasone co-treated with 1-Methyl-3-isobutylxanthine co-treated with Rosiglitazone] results in increased susceptibility to bisphenol A] which results in increased expression of AVPI1 mRNA (PMID 35504463)
- [[Biotin co-treated with Pantothenic Acid co-treated with INS protein co-treated with Dexamethasone co-treated with 1-Methyl-3-isobutylxanthine co-treated with Rosiglitazone] results in increased susceptibility to bisphenol A] which results in decreased expression of B3GNT5 mRNA (PMID 35504463)
- [[Biotin co-treated with Pantothenic Acid co-treated with INS protein co-treated with Dexamethasone co-treated with 1-Methyl-3-isobutylxanthine co-treated with Rosiglitazone] results in increased susceptibility to bisphenol A] which results in decreased expression of BBX mRNA (PMID 35504463)
- [[Biotin co-treated with Pantothenic Acid co-treated with INS protein co-treated with Dexamethasone co-treated with 1-Methyl-3-isobutylxanthine co-treated with Rosiglitazone] results in increased susceptibility to bisphenol A] which results in decreased expression of BCAT1 mRNA (PMID 35504463)
- [[Biotin co-treated with Pantothenic Acid co-treated with INS protein co-treated with Dexamethasone co-treated with 1-Methyl-3-isobutylxanthine co-treated with Rosiglitazone] results in increased susceptibility to bisphenol A] which results in decreased expression of BCL7A mRNA (PMID 35504463)
- [[Biotin co-treated with Pantothenic Acid co-treated with INS protein co-treated with Dexamethasone co-treated with 1-Methyl-3-isobutylxanthine co-treated with Rosiglitazone] results in increased susceptibility to bisphenol A] which results in decreased expression of BEND7 mRNA (PMID 35504463)
- [[Biotin co-treated with Pantothenic Acid co-treated with INS protein co-treated with Dexamethasone co-treated with 1-Methyl-3-isobutylxanthine co-treated with Rosiglitazone] results in increased susceptibility to bisphenol A] which results in decreased expression of BHLHE40 mRNA (PMID 35504463)
- [[Biotin co-treated with Pantothenic Acid co-treated with INS protein co-treated with Dexamethasone co-treated with 1-Methyl-3-isobutylxanthine co-treated with Rosiglitazone] results in increased susceptibility to bisphenol A] which results in decreased expression of BICD1 mRNA (PMID 35504463)
- [[Biotin co-treated with Pantothenic Acid co-treated with INS protein co-treated with Dexamethasone co-treated with 1-Methyl-3-isobutylxanthine co-treated with Rosiglitazone] results in increased susceptibility to bisphenol A] which results in decreased expression of BMPR2 mRNA (PMID 35504463)
- [[Biotin co-treated with Pantothenic Acid co-treated with INS protein co-treated with Dexamethasone co-treated with 1-Methyl-3-isobutylxanthine co-treated with Rosiglitazone] results in increased susceptibility to bisphenol A] which results in decreased expression of BNC2 mRNA (PMID 35504463)
- [[Biotin co-treated with Pantothenic Acid co-treated with INS protein co-treated with Dexamethasone co-treated with 1-Methyl-3-isobutylxanthine co-treated with Rosiglitazone] results in increased susceptibility to bisphenol A] which results in decreased expression of BNIP3 mRNA (PMID 35504463)
- [[Biotin co-treated with Pantothenic Acid co-treated with INS protein co-treated with Dexamethasone co-treated with 1-Methyl-3-isobutylxanthine co-treated with Rosiglitazone] results in increased susceptibility to bisphenol A] which results in decreased expression of BRAF mRNA (PMID 35504463)
- [[Biotin co-treated with Pantothenic Acid co-treated with INS protein co-treated with Dexamethasone co-treated with 1-Methyl-3-isobutylxanthine co-treated with Rosiglitazone] results in increased susceptibility to bisphenol A] which results in decreased expression of BTBD3 mRNA (PMID 35504463)
- [[Biotin co-treated with Pantothenic Acid co-treated with INS protein co-treated with Dexamethasone co-treated with 1-Methyl-3-isobutylxanthine co-treated with Rosiglitazone] results in increased susceptibility to bisphenol A] which results in decreased expression of C15H11ORF42 mRNA (PMID 35504463)
- [[Biotin co-treated with Pantothenic Acid co-treated with INS protein co-treated with Dexamethasone co-treated with 1-Methyl-3-isobutylxanthine co-treated with Rosiglitazone] results in increased susceptibility to bisphenol A] which results in decreased expression of C1H21ORF91 mRNA (PMID 35504463)
- [[Biotin co-treated with Pantothenic Acid co-treated with INS protein co-treated with Dexamethasone co-treated with 1-Methyl-3-isobutylxanthine co-treated with Rosiglitazone] results in increased susceptibility to bisphenol A] which results in decreased expression of CADM2 mRNA (PMID 35504463)
- [[Biotin co-treated with Pantothenic Acid co-treated with INS protein co-treated with Dexamethasone co-treated with 1-Methyl-3-isobutylxanthine co-treated with Rosiglitazone] results in increased susceptibility to bisphenol A] which results in decreased expression of CAMTA1 mRNA (PMID 35504463)
- [[Biotin co-treated with Pantothenic Acid co-treated with INS protein co-treated with Dexamethasone co-treated with 1-Methyl-3-isobutylxanthine co-treated with Rosiglitazone] results in increased susceptibility to bisphenol A] which results in decreased expression of CARD11 mRNA (PMID 35504463)
- [[Biotin co-treated with Pantothenic Acid co-treated with INS protein co-treated with Dexamethasone co-treated with 1-Methyl-3-isobutylxanthine co-treated with Rosiglitazone] results in increased susceptibility to bisphenol A] which results in increased expression of CAV1 mRNA (PMID 35504463)
- [[Biotin co-treated with Pantothenic Acid co-treated with INS protein co-treated with Dexamethasone co-treated with 1-Methyl-3-isobutylxanthine co-treated with Rosiglitazone] results in increased susceptibility to bisphenol A] which results in increased expression of CAV2 mRNA (PMID 35504463)
- [[Biotin co-treated with Pantothenic Acid co-treated with INS protein co-treated with Dexamethasone co-treated with 1-Methyl-3-isobutylxanthine co-treated with Rosiglitazone] results in increased susceptibility to bisphenol A] which results in increased expression of CAVIN2 mRNA (PMID 35504463)
- [[Biotin co-treated with Pantothenic Acid co-treated with INS protein co-treated with Dexamethasone co-treated with 1-Methyl-3-isobutylxanthine co-treated with Rosiglitazone] results in increased susceptibility to bisphenol A] which results in decreased expression of CBL mRNA (PMID 35504463)
- [[Biotin co-treated with Pantothenic Acid co-treated with INS protein co-treated with Dexamethasone co-treated with 1-Methyl-3-isobutylxanthine co-treated with Rosiglitazone] results in increased susceptibility to bisphenol A] which results in decreased expression of CBLN2 mRNA (PMID 35504463)
- [[Biotin co-treated with Pantothenic Acid co-treated with INS protein co-treated with Dexamethasone co-treated with 1-Methyl-3-isobutylxanthine co-treated with Rosiglitazone] results in increased susceptibility to bisphenol A] which results in decreased expression of CCDC30 mRNA (PMID 35504463)
- [[Biotin co-treated with Pantothenic Acid co-treated with INS protein co-treated with Dexamethasone co-treated with 1-Methyl-3-isobutylxanthine co-treated with Rosiglitazone] results in increased susceptibility to bisphenol A] which results in increased expression of CCDC8 mRNA (PMID 35504463)
- [[Biotin co-treated with Pantothenic Acid co-treated with INS protein co-treated with Dexamethasone co-treated with 1-Methyl-3-isobutylxanthine co-treated with Rosiglitazone] results in increased susceptibility to bisphenol A] which results in decreased expression of CCDC80 mRNA (PMID 35504463)
- [[Biotin co-treated with Pantothenic Acid co-treated with INS protein co-treated with Dexamethasone co-treated with 1-Methyl-3-isobutylxanthine co-treated with Rosiglitazone] results in increased susceptibility to bisphenol A] which results in decreased expression of CCDC88C mRNA (PMID 35504463)
- [[Biotin co-treated with Pantothenic Acid co-treated with INS protein co-treated with Dexamethasone co-treated with 1-Methyl-3-isobutylxanthine co-treated with Rosiglitazone] results in increased susceptibility to bisphenol A] which results in decreased expression of CD14 mRNA (PMID 35504463)
- [[Biotin co-treated with Pantothenic Acid co-treated with INS protein co-treated with Dexamethasone co-treated with 1-Methyl-3-isobutylxanthine co-treated with Rosiglitazone] results in increased susceptibility to bisphenol A] which results in decreased expression of CD37 mRNA (PMID 35504463)
- [[Biotin co-treated with Pantothenic Acid co-treated with INS protein co-treated with Dexamethasone co-treated with 1-Methyl-3-isobutylxanthine co-treated with Rosiglitazone] results in increased susceptibility to bisphenol A] which results in decreased expression of CD53 mRNA (PMID 35504463)
- [[Biotin co-treated with Pantothenic Acid co-treated with INS protein co-treated with Dexamethasone co-treated with 1-Methyl-3-isobutylxanthine co-treated with Rosiglitazone] results in increased susceptibility to bisphenol A] which results in decreased expression of CD68 mRNA (PMID 35504463)
- [[Biotin co-treated with Pantothenic Acid co-treated with INS protein co-treated with Dexamethasone co-treated with 1-Methyl-3-isobutylxanthine co-treated with Rosiglitazone] results in increased susceptibility to bisphenol A] which results in decreased expression of CDC42BPA mRNA (PMID 35504463)
- [[Biotin co-treated with Pantothenic Acid co-treated with INS protein co-treated with Dexamethasone co-treated with 1-Methyl-3-isobutylxanthine co-treated with Rosiglitazone] results in increased susceptibility to bisphenol A] which results in decreased expression of CDH16 mRNA (PMID 35504463)
- [[Biotin co-treated with Pantothenic Acid co-treated with INS protein co-treated with Dexamethasone co-treated with 1-Methyl-3-isobutylxanthine co-treated with Rosiglitazone] results in increased susceptibility to bisphenol A] which results in decreased expression of CDK6 mRNA (PMID 35504463)
- [[Biotin co-treated with Pantothenic Acid co-treated with INS protein co-treated with Dexamethasone co-treated with 1-Methyl-3-isobutylxanthine co-treated with Rosiglitazone] results in increased susceptibility to bisphenol A] which results in decreased expression of CDKL2 mRNA (PMID 35504463)
- [[Biotin co-treated with Pantothenic Acid co-treated with INS protein co-treated with Dexamethasone co-treated with 1-Methyl-3-isobutylxanthine co-treated with Rosiglitazone] results in increased susceptibility to bisphenol A] which results in decreased expression of CDKL5 mRNA (PMID 35504463)
- [[Biotin co-treated with Pantothenic Acid co-treated with INS protein co-treated with Dexamethasone co-treated with 1-Methyl-3-isobutylxanthine co-treated with Rosiglitazone] results in increased susceptibility to bisphenol A] which results in decreased expression of CDYL2 mRNA (PMID 35504463)
- [[Biotin co-treated with Pantothenic Acid co-treated with INS protein co-treated with Dexamethasone co-treated with 1-Methyl-3-isobutylxanthine co-treated with Rosiglitazone] results in increased susceptibility to bisphenol A] which results in decreased expression of CELSR2 mRNA (PMID 35504463)
